Simply comparing and contrasting the expression patterns of perturbed genes was inadequate for deciphering the MAPK pathway response dynamics
Enhancing the Role of Veterinary Vaccines Reducing Zoonotic Diseases of Humans: Linking Systems Biology with Vaccine Development. L. Garry Adams, et al. Vaccine. ;29(41):7197-7206. PMC3170448, Figure 5

Simply comparing and contrasting the expression patterns of perturbed genes was inadequate for deciphering the MAPK pathway response dynamics. Clearly, the uniqueness of the MAPK pathway responses suggested that very different invasion/evasion mechanisms have evolved for each pathogen. More sophisticated methods are needed to identify potential points of host response disruptions. This is done by interrogating the trained DBN model for the MAPK Pathway for genes that exceed threshold Bayesian z-scores>|2.24| (“mechanistic genes”) and gene-gene network relationships (arcs). For example, shows the visualization of the MAPK pathway network. The network can be employed to visualize several key features that would otherwise be difficult to discern by looking at spreadsheet lists of genes. For example the state of gene modulation is distinguished by color-coded nodes. The state of upstream and downstream genes can be easily identified. Various threshold levels can be modified to identify significantly perturbed genes (annotated with orange circles, ). The strength of correlation between gene pairs is indicated by the color and thickness of the arcs connecting the genes.

Possible Homo sapiens genes, matched automatically to the figure's text: RAC2, DUSP14, YWHAZ, TRO, MAP2, FGF7
